1 alpha,24-dihydroxyvitamin D3
Mus musculus, Comparative Toxicogenomics Database, MeSH C023850

1 alpha,24-dihydroxyvitamin D3 results in increased expression of mRNA:
- Cyp24a1 (PMID 26704532)
